A drug

[Properties]
Formula: C17H14BrFN2O2
Exact mass: 376.0223
Mol weight: 377.21

[Efficacy]
Sedative-hypnotic

[Pathways of the targets]
Neuroactive ligand-receptor interaction (hsa04080)
GABAergic synapse (hsa04727)

[Class]
Neuropsychiatric agent
DG01835  Benzodiazepine sedative-hypnotics
DG03202  Hypnotic
DG01567  GABA-A receptor agonist

The drug described above: Haloxazolam (JP19/INN)
KEGG drug D01758
Also called: Somelin (TN)

[Classification]
Therapeutic category of drugs in Japan > 1  Agents affecting nervous system and sensory organs > 11  Agents affecting central nervous system > 112  Hypnotics and sedatives, anxiolytics > 1124  Benzodiazepins
Drug groups > Neuropsychiatric agent > DG01835  Benzodiazepine sedative-hypnotics
Drug groups > Neuropsychiatric agent > DG03202  Hypnotic
Drug groups > Neuropsychiatric agent > DG01567  GABA-A receptor agonist
Drug classes > Neuropsychiatric agent > DG03202  Hypnotic
Target-based classification of drugs > Ion channels > Ligand-gated ion channels > GABA (ionotropic) > GABR
Drugs listed in the Japanese Pharmacopoeia > Chemicals
Narcotics and psychotropics in Japan [br08308.html] > Psychotropics by Cabinet order Article 3 (78 substances)

[Comment]
Benzodiazepine derivative
Therapeutic category: 1124

[Cross-references]
CAS: 59128-97-1
PubChem: 7848821
ChEBI: 31666
LigandBox: D01758
J-GLOBAL: J3.200J
